# OR8U8
Organism: Homo sapiens
Identifier: P0C7N1
Protein name: Olfactory receptor 8U8

Regulation collected from pathway and interaction resources:
- FOXP3 (Forkhead box protein P3) regulates transcription of OR8U8 [HTRIdb; PMID 20554955]

Intercellular roles and location: cell surface, plasma membrane, receptor, transmembrane